hsa-miR-433-5p
Homo sapiens, miRTarBase

Content: experimentally tested microRNA to target interactions; genes are those of the organism named

Repressed targets with strong evidence (3):
- GCLC (glutamate-cysteine ligase catalytic subunit): Luciferase reporter assay, qRT-PCR, Western blot; PMID 25353619
- GCLM (glutamate-cysteine ligase modifier subunit): Luciferase reporter assay, qRT-PCR, Western blot; PMID 25353619
- SPARC (secreted protein acidic and cysteine rich): Luciferase reporter assay, qRT-PCR, Western blot; PMID 25262637

Weak evidence from HITS-CLIP, PMID 19536157 (1):
- ERO1A (endoplasmic reticulum oxidoreductase 1 alpha)

Weak evidence from HITS-CLIP, PMID 23313552 (9):
- ALG10B (ALG10 alpha-1,2-glucosyltransferase B)
- DTWD2 (DTW motif tRNA-uridine aminocarboxypropyltransferase 2)
- ENAH (ENAH actin regulator)
- ENPP1 (ectonucleotide pyrophosphatase/phosphodiesterase 1)
- KCNJ15 (potassium inwardly rectifying channel subfamily J member 15)
- RNF24 (ring finger protein 24)
- SOS1 (SOS Ras/Rac guanine nucleotide exchange factor 1)
- TVP23C (trans-golgi network vesicle protein 23 homolog C)
- ZSWIM7 (zinc finger SWIM-type containing 7)

Weak evidence from HITS-CLIP, PMID 23824327 (4):
TMPPE BLTP3B ZNF621 PDE11A

Weak evidence from PAR-CLIP, PMID 21572407 (3):
DDX3X, PEX26, SH3RF2

Weak evidence from PAR-CLIP, PMID 22012620 (3):
GNL1, DNAAF3, GPRIN2

Weak evidence from PAR-CLIP, PMID 23446348 (1):
CEP72

Weak evidence from PAR-CLIP, PMID 23592263 (3):
- ARHGAP1 (Rho GTPase activating protein 1)
- SKI (SKI proto-oncogene)
- SLC12A5 (solute carrier family 12 member 5)

Weak evidence from PAR-CLIP, PMID 26701625 (2):
- LIPH (lipase H)
- KLHL36 (kelch like family member 36)

Weak evidence from PAR-CLIP, PMID 27292025 (6):
- BACE2 (beta-secretase 2)
- RNF11 (ring finger protein 11)
- ZNF124 (zinc finger protein 124)
- SLFN12L (schlafen family member 12 like)
- GSR (glutathione-disulfide reductase)
- HOGA1 (4-hydroxy-2-oxoglutarate aldolase 1)
